Left side:
- (3E)-tetradecenoyl-CoA [(3E)-tetradecenoyl-CoA(4−)]: CHEBI:87710; formula C35H56N7O17P3S, charge -4; SMILES CCCCCCCCCC/C=C/CC(=O)SCCNC(=O)CCNC(=O)[C@H](O)C(C)(C)COP(=O)([O-])OP(=O)([O-])OC[C@H]1O[C@@H](n2cnc3c(N)ncnc32)[C@H](O)[C@@H]1OP(=O)([O-])[O-]
Right side:
- (2E)-tetradecenoyl-CoA [trans-tetradec-2-enoyl-CoA(4−)]: CHEBI:61405; formula C35H56N7O17P3S, charge -4; SMILES CCCCCCCCCCC/C=C/C(=O)SCCNC(=O)CCNC(=O)[C@H](O)C(C)(C)COP(=O)([O-])OP(=O)([O-])OC[C@H]1O[C@@H](n2cnc3c(N)ncnc32)[C@H](O)[C@@H]1OP(=O)([O-])[O-]
Reaction SMILES (left to right): CCCCCCCCCC/C=C/CC(=O)SCCNC(=O)CCNC(=O)[C@H](O)C(C)(C)COP(=O)([O-])OP(=O)([O-])OC[C@H]1O[C@@H](N2C=NC3=C2N=CN=C3N)[C@H](O)[C@@H]1OP(=O)([O-])[O-]>>CCCCCCCCCCC/C=C/C(=O)SCCNC(=O)CCNC(=O)[C@H](O)C(C)(C)COP(=O)([O-])OP(=O)([O-])OC[C@H]1O[C@@H](N2C=NC3=C(N)N=CN=C32)[C@H](O)[C@@H]1OP(=O)([O-])[O-]
Status: approved, chemically balanced.

Enzymes curated in Swiss-Prot (6 proteins, 3 organisms):
- Rattus norvegicus (Rat): Eci1, Enoyl-CoA delta isomerase 1, mitochondrial (P23965; physiological direction left-to-right; curator inference; PMID:8218206); Eci2, Enoyl-CoA delta isomerase 2 (Q5XIC0; physiological direction left-to-right; experimental; PMID:11781327)
- Homo sapiens (Human): ECI2, Enoyl-CoA delta isomerase 2 (O75521; physiological direction left-to-right; curator inference; PMID:25515061); ECI1, Enoyl-CoA delta isomerase 1, mitochondrial (P42126; physiological direction left-to-right; curator inference; PMID:26474213, PMID:7818490)
- Mus musculus (Mouse): Eci1, Enoyl-CoA delta isomerase 1, mitochondrial (P42125; physiological direction left-to-right; by similarity); Eci2, Enoyl-CoA delta isomerase 2 (Q9WUR2; physiological direction left-to-right; by similarity)

Literature: PMID:11781327

These participants make up RHEA:47476: (3E)-tetradecenoyl-CoA = (2E)-tetradecenoyl-CoA
Gene Ontology function: GO:0004165 delta(3)-delta(2)-enoyl-CoA isomerase activity
Cross-references: MetaCyc RXN-14716
Specific form of: a (3E)-enoyl-CoA = a 4-saturated (2E)-enoyl-CoA (RHEA:45228)
